Glyoxylate cycle in Brucella abortus biovar 1 (strain 9-941)

Class: Carbohydrate metabolism

Sub-pathway: (S)-malate from isocitrate
Step 2 of 2: Malate synthase G, gene glcB (BruAb1_1636), UniProt Q57BM8, EC 2.3.3.9
  glyoxylate + acetyl-CoA + H2O = (S)-malate + CoA + H(+) [RHEA:18181]
  Cofactors: Mg(2+)
  Location: Cytoplasm
  Function: Involved in the glycolate utilization. Catalyzes the condensation and subsequent hydrolysis of acetyl-coenzyme A (acetyl-CoA) and glyoxylate to form malate and CoA.
  Evidence for the pathway: by sequence model
